Caption: Biosynthetic pathway of rosmarinic acid. PAL; phenylalanine ammonia-lyase, C4H; cinnamic acid 4-hydroxylase, 4CL; hydroxycinnamate coenzyme A ligase, TAT; tyrosine aminotransferase, HPPR; 4-hydroxyphenylpyruvate reductase, RAS; RA synthase, and HPPD; 4-hydroxyphenylpyruvate dioxygenase [27].
Paper: Metabolic and Transcriptomic Approaches of Chitosan and Water Stress on Polyphenolic and Terpenoid Components and Gene Expression in Salvia abrotanoides (Karl.) and S. yangii. Farzaneh Khodadadi, et al. Int J Mol Sci. 2023 Oct;24(20). PMC10607810, F4
Pathway figure: Biosynthetic pathway of rosmarinic acid
